EC 1.14.14.19, steroid 17alpha-monooxygenase (SABIO-RK enzyme)
Other names: steroid,hydrogen-donor:oxygen oxidoreductase (17alpha-hydroxylating); steroid 17alpha-hydroxylase; cytochrome P-45017alpha; cytochrome P-450 (P-45017alpha,lyase); 17alpha-hydroxylase-C17,20 lyase
Class: Oxidoreductases > Acting on paired donors with incorporation of molecular oxygen > With reduced flavin or flavoprotein as one donor, and incorporation of one atom of oxygen

Reactions measured:
- O2 + Reduced acceptor + Steroid <-> H2O + Acceptor + 17-alpha-Hydroxysteroid
- O2 + Reduced acceptor + Progesterone <-> H2O + Acceptor + 17alpha-Hydroxyprogesterone
- O2 + Reduced acceptor + Pregnenolone <-> H2O + Acceptor + 17alpha-Hydroxypregnenolone
- H2O + Acceptor + 21-Deoxycortisol <-> O2 + Reduced acceptor + 11beta-Hydroxyprogesterone
- H+ + NADPH + O2 + 20alpha-Hydroxycholesterol <-> H2O + NADP+ + 17alpha,20alpha-Dihydroxycholesterol
- H+ + NADPH + 17alpha-Hydroxypregnenolone <-> NADP+ + 3beta-Hydroxyandrost-5-en-17-one
- H+ + NADPH + 17alpha-Hydroxyprogesterone <-> NADP+ + Androst-4-ene-3,17-dione
- H+ + NADPH + O2 + Progesterone <-> H2O + NADP+ + 17alpha-Hydroxyprogesterone
- H+ + NADPH + O2 + Pregnenolone <-> H2O + NADP+ + 17alpha-Hydroxypregnenolone